G3bp1 (MGI:MGI:1351465)
Organism: Mus musculus
Type: Gene Ontology causal activity model

Annotated activities:
- G3bp1 has mRNA binding; input Ctnnb1 [direct assay: PMID 21652632]
- G3bp1 acts causally upstream of or within negative regulation of canonical Wnt signaling pathway [mutant phenotype: PMID 21652632]
- G3bp1 has protein binding; input Dvl3 [physical interaction: PMID 21652632]
Other statements:
- G3bp1 (located in cytoplasmic stress granule) [direct assay: PMID 18625844]
- G3bp1 (located in cytoplasmic stress granule) [direct assay: PMID 32535204]